MNXR182813: TrnRxn_cpd30671

Reaction: thioridazine [side 1] = thioridazine [side 2]
Mass and charge balanced. Transport between compartments.

The same reaction in each source database:
- ModelSEED rxn39210 (TrnRxn_cpd30671): Thioridazine [inside] = Thioridazine [outside]
